Causal activity model. Organism: Mus musculus.

1. activity of Ormdl3 [PMID 28275141]
   is causally upstream of step 2 (regulation of sphingolipid biosynthetic process) [PMID 28275141]
2. regulation of sphingolipid biosynthetic process
   input: sphingosine 1-phosphate [PMID 28275141]
   occurs in: tracheal epithelial cell [PMID 28275141]
3. activity of Ormdl3 [PMID 28275141]
   regulates step 4 (serine C-palmitoyltransferase activity) [PMID 28275141]
4. serine C-palmitoyltransferase activity
   input: Sptlc1 [PMID 28275141]
   occurs in: tracheal epithelial cell [PMID 28275141]
5. activity of Ormdl3 [PMID 28275141]
   is causally upstream of step 6 (regulation of sphingolipid biosynthetic process) [PMID 28275141]
6. regulation of sphingolipid biosynthetic process
   input: sphingosine 1-phosphate [PMID 28275141]
   occurs in: respiratory tract epithelium [PMID 28275141]
7. activity of Ormdl3 [PMID 28275141]
   is causally upstream of step 8 (regulation of smooth muscle contraction) [PMID 28275141]
8. regulation of smooth muscle contraction
   input: sphingosine 1-phosphate [PMID 28275141]
   occurs in: respiratory tract [PMID 28275141]

Gene products: Ormdl3, Sptlc1

Model: PMID:28275141_LN_enabled by Ormdl3 Mmus